PTGDR2, prostaglandin D2 receptor 2 (Homo sapiens)
==================================================

Lipid-related gene in the LIPID MAPS Proteome Database (LMP012352). Gene ID 11251. UniProt Q9Y5Y4.

Synonyms: DP2; DL1R; CD294; CRTH2; GPR44;
Map Location: 11q12-q13.3
Summary: This gene encodes a G-protein-coupled receptor that is preferentially expressed in CD4+ effector T helper 2 (Th2) cells. This protein is a prostaglandin D2 receptor that mediates the pro-inflammatory chemotaxis of eosinophils, basophils, and Th2 lymphocytes generated during allergic inflammation. Single nucleotide polymorphisms in the 3' UTR of this gene have been associated with asthma susceptibility.[provided by RefSeq, Mar 2011]
Function: Receptor for prostaglandin D2 (PGD2). Coupled to the G(i)-protein. Receptor activation may result in pertussis toxin- sensitive decreases in cAMP levels and Ca(2+) mobilization. PI3K signaling is also implicated in mediating PTGDR2 effects. PGD2 induced receptor internalization. CRTH2 internalization can be regulated by diverse kinases such as, PKC, PKA, ADRBK1/GRK2, GPRK5/GRK5 and GRK6. Receptor activation is responsible, at least in part, in immune regulation and allergic/inflammation responses. {ECO:0000269 PubMed:11208866, ECO:0000269 PubMed:11535533, ECO:0000269 PubMed:17196174}.
Ptm: Phosphorylated
Similarity: Belongs to the G-protein coupled receptor 1 family
Subcellular Location: Cell membrane ; Multi-pass membrane protein Note=Internalized receptors colocalized with RAB11A
Tissue Specificity: Widespread expression. High expression in stomach, small intestine, heart and thymus. Intermediate expression in colon, spinal cord and peripheral blood and low expression in brain, skeletal muscle and spleen. Expressed also on Th2- and Tc2- type cells, eosinophils and basophils. {ECO:0000269 PubMed:11168006, ECO:0000269 PubMed:11208866, ECO:0000269 PubMed:12466225, ECO:0000269 PubMed:9973380}.
Reactome pathways: Class A/1 (Rhodopsin-like receptors); Eicosanoid ligand-binding receptors; G alpha (i) signalling events; GPCR downstream signaling; GPCR ligand binding; Prostanoid ligand receptors; Signaling by GPCR; Signal Transduction
GO function: G-protein coupled receptor activity (IDA); prostaglandin D receptor activity (IDA); prostaglandin F receptor activity (IEA); prostaglandin J receptor activity (IEA)
GO process: adenylate cyclase-inhibiting G-protein coupled receptor signaling pathway (IEA); calcium-mediated signaling (IDA); chemotaxis (IDA); G-protein coupled receptor signaling pathway (IDA); immune response (TAS); positive regulation of G-protein coupled receptor protein signaling pathway (IEA)
GO component: integral component of plasma membrane (TAS); plasma membrane (TAS)
Domains: G protein-coupled receptor, rhodopsin-like; GPCR, rhodopsin-like, 7TM